Integrated mechanistic network of cadmium-induced hepatic lipid homeostasis disruption
Cadmium disrupts hepatic lipid homeostasis: molecular mechanisms, unresolved controversies, and therapeutic strategies. Ruilong Li, et al. iScience. 2026 Jan 16;29(1). PMC12805300, F2

Integrated mechanistic network of cadmium-induced hepatic lipid homeostasis disruption. Cd2+ intake directly induces oxidative stress (ROS burst and antioxidant depletion), which acts as the upstream initiator of mitochondrial dysfunction and inflammationMitochondrial damage suppresses fatty acid β-oxidation and amplifies ROS production. mtROS activates inflammatory pathways, including TLR4/NF-κB signaling and NLRP3 inflammasome assembly, leading to pro-inflammatory cytokine release. Cytokines and Cd2+ synergistically activate lipogenic transcription factors, upregulating FAS/ACC expression and promoting de novo lipogenesis. Cd2+-induced epigenetic modifications further enhance lipid accumulation by modulating SIRT1-PPARα/SREBP-1c axes. Cd2+ compromises intestinal barrier integrity, facilitating LPS translocation and hepatic inflammation. Gut dysbiosis reduces short-chain fatty acid (SCFA) production, impairing FXR signaling and bile acid homeostasis, which further exacerbates lipid metabolic dysfunction. TNF-α suppresses PPARα activity, creating a vicious cycle of impaired lipid catabolism. FXR inhibition promotes bile acid accumulation, which sustains inflammatory signaling
